hsa-miR-8057
Homo sapiens, miRTarBase

Content: experimentally tested microRNA to target interactions; genes are those of the organism named

Weak evidence from HITS-CLIP, PMID 19536157 (8):
- ATP5MF-PTCD1 (ATP5MF-PTCD1 readthrough)
- CASP10 (caspase 10)
- CRY2 (cryptochrome circadian regulator 2)
- KHNYN (KH and NYN domain containing)
- PPP1R12C (protein phosphatase 1 regulatory subunit 12C)
- PTCD1 (pentatricopeptide repeat domain 1)
- RPL34 (ribosomal protein L34)
- UBL4A (ubiquitin like 4A)

Weak evidence from HITS-CLIP, PMID 21572407 (1):
- RRP7A (ribosomal RNA processing 7 homolog A)

Weak evidence from HITS-CLIP, PMID 23313552 (5):
ANP32B, HNRNPA1, HNRNPA1L2, PARD6B, UTP18

Weak evidence from HITS-CLIP, PMID 23706177 (1):
GSTO2

Weak evidence from HITS-CLIP, PMID 23824327 (72):
ACP6, ANKRD9, ARFIP2, ARHGEF5, ATAD3C, CISD2, COX20, CRCP, CYCS, CYP20A1, DBF4, DCAF7, DNAJB13, DNPEP, DUSP28, ESYT2, FAABTP, FADS1, FAM177A1, FAM217B, FBXL16, FBXL2, GMEB1, GPR82, HM13,
INMT, JPH2, LDHA, LIAS, LINC00632, MAGEB4, MASTL, MESD, NARS1, NFE2L1, NFX1, NIP7, NIPAL1, NKPD1, ORAI2, PCYOX1, PDLIM5, PIGO, PLEKHS1, POLR2D, POLR3K, PRR11, PSMD1, RABAC1, RBL1,
RBM28, RBM48, SIK2, SLC1A5, SLC35E2B, SLC71A3P, SNAP29, TAB1, TCF23, THEM4, TNFRSF13B, TRMT10B, WDR17, XKR4, ZKSCAN1, ZNF281, ZNF398, ZNF429, ZNF430, ZNF566, ZNF730, ZNF786

Weak evidence from HITS-CLIP, PMID 24906430 (3):
- CRISPLD2 (cysteine rich secretory protein LCCL domain containing 2)
- IDS (iduronate 2-sulfatase)
- LIMS1 (LIM zinc finger domain containing 1)

Weak evidence from HITS-CLIP, PMID 27418678 (7):
- ZC3H15 (zinc finger CCCH-type containing 15)
- OSTM1 (osteoclastogenesis associated transmembrane protein 1)
- CERS4 (ceramide synthase 4)
- ZNF502 (zinc finger protein 502)
- TRPS1 (transcriptional repressor GATA binding 1)
- CCDC69 (coiled-coil domain containing 69)
- GARIN1A (golgi associated RAB2 interactor 1A)

Weak evidence from HITS-CLIP, PMID 28735896 (1):
DARS2

Weak evidence from PAR-CLIP, PMID 20371350 (1):
- H1-6 (H1.6 linker histone, cluster member)

Weak evidence from PAR-CLIP, PMID 21572407 (1):
- H2BC21 (H2B clustered histone 21)

Weak evidence from PAR-CLIP, PMID 22012620 (2):
RIC8A, SLC8A1

Weak evidence from PAR-CLIP, PMID 22100165 (2):
AKAP12 MMP15

Weak evidence from PAR-CLIP, PMID 22291592 (1):
TECPR1

Weak evidence from PAR-CLIP, PMID 23446348 (34):
- H2BC7 (H2B clustered histone 7)
- H3C1 (H3 clustered histone 1)
- H2AC12 (H2A clustered histone 12)
- H1-5 (H1.5 linker histone, cluster member)
- H2AC8 (H2A clustered histone 8)
- H3C2 (H3 clustered histone 2)
- H3C7 (H3 clustered histone 7)
- H2BC26 (H2B clustered histone 26)
- H2AC19 (H2A clustered histone 19)
- H2AC13 (H2A clustered histone 13)
- H1-4 (H1.4 linker histone, cluster member)
- H2BC8 (H2B clustered histone 8)
- H2BC13 (H2B clustered histone 13)
- H2AC20 (H2A clustered histone 20)
- H2AC14 (H2A clustered histone 14)
- H2BC6 (H2B clustered histone 6)
- H3C3 (H3 clustered histone 3)
- H3C6 (H3 clustered histone 6)
- H2BC1 (H2B clustered histone 1)
- H3C4 (H3 clustered histone 4)
- GOLGA7 (golgin A7)
- STEAP3 (STEAP3 metalloreductase)
- H2AC18 (H2A clustered histone 18)
- H2AC1 (H2A clustered histone 1)
- H1-2 (H1.2 linker histone, cluster member)
- H2AC21 (H2A clustered histone 21)
- H3C12 (H3 clustered histone 12)
- H2BC3 (H2B clustered histone 3)
- H2AC7 (H2A clustered histone 7)
- H3C13 (H3 clustered histone 13)
- H2BC17 (H2B clustered histone 17)
- H3C10 (H3 clustered histone 10)
- H2BC9 (H2B clustered histone 9)
- H3-4 (H3.4 histone, cluster member)

Weak evidence from PAR-CLIP, PMID 23592263 (7):
BCL2L11, CPSF7, H3C14, H3C15, SMOX, TRIB3, UGCG

Weak evidence from PAR-CLIP, PMID 24398324 (2):
NCOA5, POGZ

Weak evidence from PAR-CLIP, PMID 26701625 (2):
PPIP5K1 SSR1

Weak evidence from PAR-CLIP, PMID 27292025 (10):
- AKAP5 (A-kinase anchoring protein 5)
- ALOX5AP (arachidonate 5-lipoxygenase activating protein)
- ATP6V0E1 (ATPase H+ transporting V0 subunit e1)
- DCP1A (decapping mRNA 1A)
- GDE1 (glycerophosphodiester phosphodiesterase 1)
- GRSF1 (G-rich RNA sequence binding factor 1)
- MIMS2 (mitochondrial inner membrane structural 2)
- SMYD4 (SET and MYND domain containing 4)
- ZNF106 (zinc finger protein 106)
- ZYG11B (zyg-11 family member B, cell cycle regulator)
